RHEA:19989: S-methyl-5-thioribose-1-phosphate isomerase (part 2 of 2)

Enzyme classification: EC 5.3.1.23, S-methyl-5-thioribose-1-phosphate isomerase
Equation: 5-(methylsulfanyl)-alpha-D-ribose 1-phosphate = 5-(methylsulfanyl)-D-ribulose 1-phosphate
Left side:
- 5-(methylsulfanyl)-alpha-D-ribose 1-phosphate [S-methyl-5-thio-α-D-ribose 1-phosphate(2−)]: CHEBI:58533; formula C6H11O7PS, charge -2; SMILES CSC[C@H]1O[C@H](OP(=O)([O-])[O-])[C@H](O)[C@@H]1O
Right side:
- 5-(methylsulfanyl)-D-ribulose 1-phosphate [S-methyl-5-thio-D-ribulose 1-phosphate(2−)]: CHEBI:58548; formula C6H11O7PS, charge -2; SMILES CSC[C@@H](O)[C@@H](O)C(=O)COP(=O)([O-])[O-]
Reaction SMILES (left to right): CSC[C@H]1O[C@H](OP(=O)([O-])[O-])[C@H](O)[C@@H]1O>>CSC[C@@H](O)[C@@H](O)C(=O)COP(=O)([O-])[O-]
Status: approved, chemically balanced.
Gene Ontology function: GO:0046523 S-methyl-5-thioribose-1-phosphate isomerase activity
Cross-references: MetaCyc 5.3.1.23-RXN; Reactome R-HSA-1237096.3; Reactome R-HSA-1299507.3; KEGG R04420

- Methylococcus capsulatus (strain ATCC 33009 / NCIMB 11132 / Bath): mtnA, Methylthioribose-1-phosphate isomerase (Q606P2; by sequence model)
- Methylorubrum extorquens (strain CM4 / NCIMB 13688) (Methylobacterium extorquens): mtnA, Methylthioribose-1-phosphate isomerase (B7KZ66; by sequence model)
- Methylorubrum populi (strain ATCC BAA-705 / NCIMB 13946 / BJ001) (Methylobacterium populi): mtnA, Methylthioribose-1-phosphate isomerase (B1ZL76; by sequence model)
- Meyerozyma guilliermondii (strain ATCC 6260 / CBS 566 / DSM 6381 / JCM 1539 / NBRC 10279 / NRRL Y-324) (Yeast) (Candida guilliermondii): MRI1, Methylthioribose-1-phosphate isomerase (A5DNT0; by sequence model)
- Microcystis aeruginosa: mtnA, Methylthioribose-1-phosphate isomerase (A8YD90; by sequence model)
- Microcystis aeruginosa (strain NIES-843 / IAM M-2473): mtnA, Methylthioribose-1-phosphate isomerase (B0JPT8; by sequence model)
- Monosiga brevicollis (Choanoflagellate): 34861, Methylthioribose-1-phosphate isomerase (A9UQ62; by sequence model)
- Mus musculus (Mouse): Mri1, Methylthioribose-1-phosphate isomerase (Q9CQT1; by sequence model)
- Naegleria gruberi (Amoeba): NAEGRDRAFT_32363, Methylthioribose-1-phosphate isomerase (D2VAA9; by sequence model)
- Natranaerobius thermophilus (strain ATCC BAA-1301 / DSM 18059 / JW/NM-WN-LF): mtnA, Methylthioribose-1-phosphate isomerase (B2A5S2; by sequence model)
- Nematostella vectensis (Starlet sea anemone): v1g237765, Methylthioribose-1-phosphate isomerase (A7RF00; by sequence model)
- Neurospora crassa (strain ATCC 24698 / 74-OR23-1A / CBS 708.71 / DSM 1257 / FGSC 987): mri-1, Methylthioribose-1-phosphate isomerase (Q7S4G7; by sequence model)
- Nicotiana tabacum (Common tobacco): CIG2, Methylthioribose-1-phosphate isomerase (Q948X8; by sequence model)
- Nitratidesulfovibrio vulgaris (strain ATCC 29579 / DSM 644 / CCUG 34227 / NCIMB 8303 / VKM B-1760 / Hildenborough) (Desulfovibrio vulgaris): mtnA, Methylthioribose-1-phosphate isomerase (Q72FX9; by sequence model)
- Nitratidesulfovibrio vulgaris (strain DP4) (Desulfovibrio vulgaris): mtnA, Methylthioribose-1-phosphate isomerase (A1VHH2; by sequence model)
- Nitratidesulfovibrio vulgaris (strain DSM 19637 / Miyazaki F) (Desulfovibrio vulgaris): mtnA, Methylthioribose-1-phosphate isomerase (B8DQQ9; by sequence model)
- Nitrosococcus oceani (strain ATCC 19707 / BCRC 17464 / JCM 30415 / NCIMB 11848 / C-107): mtnA, Methylthioribose-1-phosphate isomerase (Q3J8U5; by sequence model)
- Nocardia farcinica (strain IFM 10152): mtnAB, Probable bifunctional methylthioribose-1-phosphate isomerase/methylthioribulose-1-phosphate dehydratase (Q5YQZ6)
- Nostoc punctiforme (strain ATCC 29133 / PCC 73102): mtnA, Methylthioribose-1-phosphate isomerase (B2J5P6; by sequence model)
- Nostoc sp. (strain PCC 7120 / SAG 25.82 / UTEX 2576): mtnA, Methylthioribose-1-phosphate isomerase (Q8YR82; by sequence model)
- Oleidesulfovibrio alaskensis (strain ATCC BAA-1058 / DSM 17464 / G20) (Desulfovibrio alaskensis): mtnA, Methylthioribose-1-phosphate isomerase (Q317L9; by sequence model)
- Oryza sativa subsp. indica (Rice): OsI_35550, Methylthioribose-1-phosphate isomerase (A2ZCP0; by sequence model)
- Oryza sativa subsp. japonica (Rice): IDI2, Methylthioribose-1-phosphate isomerase (Q0ITU1; by sequence model)
- Ostreococcus lucimarinus (strain CCE9901): OSTLU_35743, Methylthioribose-1-phosphate isomerase (A4S068; by sequence model)
- Parabacteroides distasonis (strain ATCC 8503 / DSM 20701 / CIP 104284 / JCM 5825 / NCTC 11152): mtnA, Methylthioribose-1-phosphate isomerase (A6LE92; by sequence model)
- Paracoccidioides brasiliensis (strain Pb03): MRI1, Methylthioribose-1-phosphate isomerase (C0S1C8; by sequence model)
- Paracoccidioides brasiliensis (strain Pb18): MRI1, Methylthioribose-1-phosphate isomerase (C1G9Q3; by sequence model)
- Paramagnetospirillum magneticum (strain ATCC 700264 / AMB-1) (Magnetospirillum magneticum): mtnA, Methylthioribose-1-phosphate isomerase (Q2VZP8; by sequence model)
- Parasynechococcus marenigrum (strain WH8102): mtnA, Methylthioribose-1-phosphate isomerase (Q7U4V1; by sequence model)
- Pectobacterium carotovorum subsp. carotovorum (strain PC1): mtnA, Methylthioribose-1-phosphate isomerase (C6DCZ1; by sequence model)
- Pelobacter propionicus (strain DSM 2379 / NBRC 103807 / OttBd1): mtnA, Methylthioribose-1-phosphate isomerase (A1ALC1; by sequence model)
- Pelotomaculum thermopropionicum (strain DSM 13744 / JCM 10971 / SI): mtnA, Methylthioribose-1-phosphate isomerase (A5D1G8; by sequence model)
- Penicillium rubens (strain ATCC 28089 / DSM 1075 / NRRL 1951 / Wisconsin 54-1255) (Penicillium chrysogenum): mri1, Methylthioribose-1-phosphate isomerase (B6H5R4; by sequence model)
- Persephonella marina (strain DSM 14350 / EX-H1): mtnA, Methylthioribose-1-phosphate isomerase (C0QUC0; by sequence model)
- Petrotoga mobilis (strain DSM 10674 / SJ95): mtnA, Methylthioribose-1-phosphate isomerase (A9BHC5; by sequence model)
- Picosynechococcus sp. (strain ATCC 27264 / PCC 7002 / PR-6) (Agmenellum quadruplicatum): mtnA, Methylthioribose-1-phosphate isomerase (B1XJK0; by sequence model)
- Podospora anserina (strain S / ATCC MYA-4624 / DSM 980 / FGSC 10383) (Pleurage anserina): MRI1, Methylthioribose-1-phosphate isomerase (B2AML6; by sequence model)
- Populus trichocarpa (Western balsam poplar) (Populus balsamifera subsp. trichocarpa): POPTRDRAFT_832064, Methylthioribose-1-phosphate isomerase (B9HCR2; by sequence model)
- Postia placenta (strain ATCC 44394 / Madison 698-R) (Brown rot fungus) (Poria monticola): MRI1, Methylthioribose-1-phosphate isomerase (B8PBR2; by sequence model)
- Pseudomonas aeruginosa (strain ATCC 15692 / DSM 22644 / CIP 104116 / JCM 14847 / LMG 12228 / 1C / PRS 101 / PAO1): mtnA, Methylthioribose-1-phosphate isomerase (Q9HZ65; by sequence model)
- Pseudomonas aeruginosa (strain LESB58): mtnA, Methylthioribose-1-phosphate isomerase (B7V9J7; by sequence model)
- Pseudomonas aeruginosa (strain UCBPP-PA14): mtnA, Methylthioribose-1-phosphate isomerase (Q02PX5; by sequence model)
- Pseudomonas entomophila (strain DSM 28517 / CCUG 61470 / CECT 7985 / L48): mtnA, Methylthioribose-1-phosphate isomerase (Q1IDA4; by sequence model)
- Pseudomonas fluorescens (strain ATCC BAA-477 / NRRL B-23932 / Pf-5): mtnA, Methylthioribose-1-phosphate isomerase (Q4K8M6; by sequence model)
- Pseudomonas fluorescens (strain Pf0-1): mtnA, Methylthioribose-1-phosphate isomerase (Q3K8T8; by sequence model)
- Pseudomonas paraeruginosa (strain DSM 24068 / PA7) (Pseudomonas aeruginosa (strain PA7)): mtnA, Methylthioribose-1-phosphate isomerase (A6V2Q6; by sequence model)
- Pseudomonas putida (strain ATCC 47054 / DSM 6125 / CFBP 8728 / NCIMB 11950 / KT2440): mtnA, Methylthioribose-1-phosphate isomerase (Q88M09; by sequence model)
- Pseudomonas putida (strain ATCC 700007 / DSM 6899 / JCM 31910 / BCRC 17059 / LMG 24140 / F1): mtnA, Methylthioribose-1-phosphate isomerase (A5W7G2; by sequence model)
- Pseudomonas putida (strain GB-1): mtnA, Methylthioribose-1-phosphate isomerase (B0KTX5; by sequence model)
- Pseudomonas putida (strain W619): mtnA, Methylthioribose-1-phosphate isomerase (B1J5G5; by sequence model)
- Pseudomonas savastanoi pv. phaseolicola (strain 1448A / Race 6) (Pseudomonas syringae pv. phaseolicola (strain 1448A / Race 6)): mtnA, Methylthioribose-1-phosphate isomerase (Q48FM6; by sequence model)
- Pseudomonas syringae pv. syringae (strain B728a): mtnA, Methylthioribose-1-phosphate isomerase (Q4ZQ92; by sequence model)
- Pseudomonas syringae pv. tomato (strain ATCC BAA-871 / DC3000): mtnA, Methylthioribose-1-phosphate isomerase (Q885T7; by sequence model)
- Pseudothermotoga lettingae (strain ATCC BAA-301 / DSM 14385 / NBRC 107922 / TMO) (Thermotoga lettingae): mtnA1, Methylthioribose-1-phosphate isomerase 1 (A8F3A3; by sequence model); mtnA2, Methylthioribose-1-phosphate isomerase 2 (A8F7V1; by sequence model)
- Pyrenophora tritici-repentis (strain Pt-1C-BFP) (Wheat tan spot fungus) (Drechslera tritici-repentis): mri1, Methylthioribose-1-phosphate isomerase (B2VZQ8; by sequence model)
- Pyrococcus abyssi (strain GE5 / Orsay): aIF-2BI, Putative methylthioribose-1-phosphate isomerase (Q9UZ16; by sequence model)
- Pyrococcus furiosus (strain ATCC 43587 / DSM 3638 / JCM 8422 / Vc1): PF1349, Putative methylthioribose-1-phosphate isomerase (Q8U178; by sequence model)
- Pyrococcus horikoshii (strain ATCC 700860 / DSM 12428 / JCM 9974 / NBRC 100139 / OT-3): PH0702, Putative methylthioribose-1-phosphate isomerase (O58433; by sequence model)
- Rattus norvegicus (Rat): Mri1, Methylthioribose-1-phosphate isomerase (Q5HZE4; by sequence model)
- Rhizobium meliloti (strain 1021) (Ensifer meliloti) (Sinorhizobium meliloti): mtnA, Methylthioribose-1-phosphate isomerase (Q92TI2; by sequence model)
- Rhodopirellula baltica (strain DSM 10527 / NCIMB 13988 / SH1): mtnA, Methylthioribose-1-phosphate isomerase (Q7UF90; by sequence model)
- Rhodospirillum centenum (strain ATCC 51521 / SW): mtnA, Methylthioribose-1-phosphate isomerase (B6IUC1; by sequence model)
- Ricinus communis (Castor bean): RCOM_0711420, Methylthioribose-1-phosphate isomerase (B9RR88; by sequence model)
- Roseiflexus castenholzii (strain DSM 13941 / HLO8): mtnA, Methylthioribose-1-phosphate isomerase (A7NFR2; by sequence model)
- Roseiflexus sp. (strain RS-1): mtnA, Methylthioribose-1-phosphate isomerase (A5UQK6; by sequence model)
- Saccharomyces cerevisiae (strain ATCC 204508 / S288c) (Baker's yeast): MRI1, Methylthioribose-1-phosphate isomerase (Q06489; by sequence model)
- Saccharomyces cerevisiae (strain AWRI1631) (Baker's yeast): MRI1, Methylthioribose-1-phosphate isomerase (B5VTQ8; by sequence model)
- Saccharomyces cerevisiae (strain JAY291) (Baker's yeast): MRI1, Methylthioribose-1-phosphate isomerase (C7GXT0; by sequence model)
- Saccharomyces cerevisiae (strain Lalvin EC1118 / Prise de mousse) (Baker's yeast): MRI1, Methylthioribose-1-phosphate isomerase (C8ZJE0; by sequence model)
- Saccharomyces cerevisiae (strain RM11-1a) (Baker's yeast): MRI1, Methylthioribose-1-phosphate isomerase (B3LK82; by sequence model)
- Saccharomyces cerevisiae (strain YJM789) (Baker's yeast): MRI1, Methylthioribose-1-phosphate isomerase (A6ZWZ9; by sequence model)
- Scheffersomyces stipitis (strain ATCC 58785 / CBS 6054 / NBRC 10063 / NRRL Y-11545) (Yeast) (Pichia stipitis): MRI1, Methylthioribose-1-phosphate isomerase (A3LN21; by sequence model)
- Schizosaccharomyces japonicus (strain yFS275 / FY16936) (Fission yeast): mri1, Methylthioribose-1-phosphate isomerase (B6K4Q2; by sequence model)
- Schizosaccharomyces pombe (strain 972 / ATCC 24843) (Fission yeast): mri1, Methylthioribose-1-phosphate isomerase (O60185; by sequence model)
- Sclerotinia sclerotiorum (strain ATCC 18683 / 1980 / Ss-1) (White mold) (Whetzelinia sclerotiorum): mri1, Methylthioribose-1-phosphate isomerase (A7EGZ3; by sequence model)
- Serratia proteamaculans (strain 568): mtnA, Methylthioribose-1-phosphate isomerase (A8GAB1; by sequence model)
- Sinorhizobium medicae (strain WSM419) (Ensifer medicae): mtnA, Methylthioribose-1-phosphate isomerase (A6ULQ4; by sequence model)
- Solibacter usitatus (strain Ellin6076): mtnA, Methylthioribose-1-phosphate isomerase (Q028S4; by sequence model)
- Sorangium cellulosum (strain So ce56) (Polyangium cellulosum (strain So ce56)): mtnA, Methylthioribose-1-phosphate isomerase (A9FD66; by sequence model)
- Sordaria macrospora (strain ATCC MYA-333 / DSM 997 / K(L3346) / K-hell): MRI1, Methylthioribose-1-phosphate isomerase (P0CI29; by sequence model)
- Stenotrophomonas maltophilia (strain K279a): mtnA, Methylthioribose-1-phosphate isomerase (B2FKI7; by sequence model)
- Stenotrophomonas maltophilia (strain R551-3): mtnA, Methylthioribose-1-phosphate isomerase (B4SP84; by sequence model)
- Stutzerimonas stutzeri (strain A1501) (Pseudomonas stutzeri): mtnA, Methylthioribose-1-phosphate isomerase (A4VLZ8; by sequence model)
- Sulfolobus acidocaldarius (strain ATCC 33909 / DSM 639 / JCM 8929 / NBRC 15157 / NCIMB 11770): Saci_0539, Putative methylthioribose-1-phosphate isomerase (Q4JB92; by sequence model)
- Sulfurihydrogenibium sp. (strain YO3AOP1): mtnA, Methylthioribose-1-phosphate isomerase (B2V8N9; by sequence model)
- Sulfurimonas denitrificans (strain ATCC 33889 / DSM 1251) (Thiomicrospira denitrificans (strain ATCC 33889 / DSM 1251)): mtnA, Methylthioribose-1-phosphate isomerase (Q30P36; by sequence model)
- Symbiobacterium thermophilum (strain DSM 24528 / JCM 14929 / IAM 14863 / T): mtnA, Methylthioribose-1-phosphate isomerase (Q67MP0; by sequence model)
- Synechococcus elongatus (strain ATCC 33912 / PCC 7942 / FACHB-805) (Anacystis nidulans R2): mtnA, Methylthioribose-1-phosphate isomerase (Q31LP7; by sequence model)
- Synechococcus sp. (strain ATCC 27144 / PCC 6301 / SAUG 1402/1) (Anacystis nidulans): mtnA, Methylthioribose-1-phosphate isomerase (Q5N076; by sequence model)
- Synechococcus sp. (strain CC9605): mtnA, Methylthioribose-1-phosphate isomerase (Q3AMB7; by sequence model)
- Synechococcus sp. (strain CC9902): mtnA, Methylthioribose-1-phosphate isomerase (Q3AWF5; by sequence model)
- Synechocystis sp. (strain ATCC 27184 / PCC 6803 / Kazusa): mtnA, Methylthioribose-1-phosphate isomerase (P74497; by sequence model)
- Syntrophobacter fumaroxidans (strain DSM 10017 / MPOB): mtnA, Methylthioribose-1-phosphate isomerase (A0LIZ1; by sequence model)
- Syntrophomonas wolfei subsp. wolfei (strain DSM 2245B / Goettingen): mtnA, Methylthioribose-1-phosphate isomerase (Q0AYV4; by sequence model)
- Syntrophotalea carbinolica (strain DSM 2380 / NBRC 103641 / GraBd1) (Pelobacter carbinolicus): mtnA, Methylthioribose-1-phosphate isomerase (Q3A2J8; by sequence model)
- Syntrophus aciditrophicus (strain SB): mtnA, Methylthioribose-1-phosphate isomerase (Q2LXN1; by sequence model)
- Talaromyces marneffei (strain ATCC 18224 / CBS 334.59 / QM 7333) (Penicillium marneffei): mri1, Methylthioribose-1-phosphate isomerase (B6QRG1; by sequence model)
- Talaromyces stipitatus (strain ATCC 10500 / CBS 375.48 / QM 6759 / NRRL 1006) (Penicillium stipitatum): mri1, Methylthioribose-1-phosphate isomerase (B8M7D2; by sequence model)
- Thalassiosira pseudonana (Marine diatom) (Cyclotella nana): THAPSDRAFT_35896, Methylthioribose-1-phosphate isomerase (B8C6V3; by sequence model)
- Thermoanaerobacter pseudethanolicus (strain ATCC 33223 / 39E) (Clostridium thermohydrosulfuricum): mtnA, Methylthioribose-1-phosphate isomerase (B0K8S2; by sequence model)
- Thermoanaerobacter sp. (strain X514): mtnA, Methylthioribose-1-phosphate isomerase (B0K2V6; by sequence model)
- Thermodesulfovibrio yellowstonii (strain ATCC 51303 / DSM 11347 / YP87): mtnA, Methylthioribose-1-phosphate isomerase (B5YGA0; by sequence model)
- Thermosipho africanus (strain TCF52B): mtnA, Methylthioribose-1-phosphate isomerase (B7IFW5; by sequence model)
- Thermosipho melanesiensis (strain DSM 12029 / CIP 104789 / BI429): mtnA, Methylthioribose-1-phosphate isomerase (A6LJM7; by sequence model)
- Thermosynechococcus vestitus (strain NIES-2133 / IAM M-273 / BP-1): mtnA, Methylthioribose-1-phosphate isomerase (Q8DK09; by sequence model)
- Thermotoga maritima (strain ATCC 43589 / DSM 3109 / JCM 10099 / NBRC 100826 / MSB8): mtnA, Methylthioribose-1-phosphate isomerase (Q9X013; by sequence model)
- Thermotoga neapolitana (strain ATCC 49049 / DSM 4359 / NBRC 107923 / NS-E): mtnA, Methylthioribose-1-phosphate isomerase (B9KA57; by sequence model)
- Thermotoga petrophila (strain ATCC BAA-488 / DSM 13995 / JCM 10881 / RKU-1): mtnA, Methylthioribose-1-phosphate isomerase (A5IIM2; by sequence model)
- Thermotoga sp. (strain RQ2): mtnA, Methylthioribose-1-phosphate isomerase (B1LC23; by sequence model)
- Thermus thermophilus (strain ATCC 27634 / DSM 579 / HB8): mtnA, Methylthioribose-1-phosphate isomerase (Q5SJE2; by sequence model)
- Thermus thermophilus (strain ATCC BAA-163 / DSM 7039 / HB27): mtnA, Methylthioribose-1-phosphate isomerase (Q72JR1; by sequence model)
- Thioalkalivibrio sulfidiphilus (strain HL-EbGR7): mtnA, Methylthioribose-1-phosphate isomerase (B8GRR4; by sequence model)
- Trichlorobacter lovleyi (strain ATCC BAA-1151 / DSM 17278 / SZ) (Geobacter lovleyi): mtnA, Methylthioribose-1-phosphate isomerase (B3E3M5; by sequence model)
- Trichodesmium erythraeum (strain IMS101): mtnA, Methylthioribose-1-phosphate isomerase (Q113K5; by sequence model)
- Trichoplax adhaerens (Trichoplax reptans): TRIADDRAFT_19292, Methylthioribose-1-phosphate isomerase (B3RLE6; by sequence model)
- Trichormus variabilis (strain ATCC 29413 / PCC 7937) (Anabaena variabilis): mtnA, Methylthioribose-1-phosphate isomerase (Q3M785; by sequence model)
- Trypanosoma brucei brucei (strain 927/4 GUTat10.1): Tb11.01.2780, Methylthioribose-1-phosphate isomerase (Q383H9; by sequence model)
- Trypanosoma brucei gambiense (strain MHOM/CI/86/DAL972): TbgDal_XI12320, Methylthioribose-1-phosphate isomerase (D0A8W2; by sequence model)
- Trypanosoma cruzi (strain CL Brener): Tc00.1047053503971.40, Methylthioribose-1-phosphate isomerase 1 (Q4CY36; by sequence model); Tc00.1047053508269.30, Methylthioribose-1-phosphate isomerase 2 (Q4D6B2; by sequence model)
- Uncinocarpus reesii (strain UAMH 1704) (Gymnoascus siglerae): MRI1, Methylthioribose-1-phosphate isomerase (C4JWQ7; by sequence model)
- Vanderwaltozyma polyspora (strain ATCC 22028 / DSM 70294 / BCRC 21397 / CBS 2163 / NBRC 10782 / NRRL Y-8283 / UCD 57-17) (Kluyveromyces polysporus): MRI1, Methylthioribose-1-phosphate isomerase (A7TSA5; by sequence model)
- Verticillium alfalfae (strain VaMs.102 / ATCC MYA-4576 / FGSC 10136) (Verticillium wilt of alfalfa) (Verticillium albo-atrum): MRI1, Methylthioribose-1-phosphate isomerase (C9SB02; by sequence model)
- Vitis vinifera (Grape): VIT_11s0016g00830, Methylthioribose-1-phosphate isomerase (D7TCD0; by sequence model)
- Xanthomonas campestris pv. campestris (strain 8004): mtnA, Methylthioribose-1-phosphate isomerase (Q4UTB3; by sequence model)
- Xanthomonas campestris pv. campestris (strain ATCC 33913 / DSM 3586 / NCPPB 528 / LMG 568 / P 25): mtnA, Methylthioribose-1-phosphate isomerase (Q8PAB2; by sequence model)
- Xanthomonas campestris pv. campestris (strain B100): mtnA, Methylthioribose-1-phosphate isomerase (B0RUX9; by sequence model)
- Xanthomonas citri pv. citri (strain 306): mtnA, Methylthioribose-1-phosphate isomerase (Q8PM04; by sequence model)
- Xanthomonas euvesicatoria pv. vesicatoria (strain 85-10) (Xanthomonas campestris pv. vesicatoria): mtnA, Methylthioribose-1-phosphate isomerase (Q3BV11; by sequence model)
- Xanthomonas oryzae pv. oryzae (strain KACC10331 / KXO85): mtnA, Methylthioribose-1-phosphate isomerase (Q5H060; by sequence model)
- Xanthomonas oryzae pv. oryzae (strain MAFF 311018): mtnA, Methylthioribose-1-phosphate isomerase (Q2P337; by sequence model)
- Xanthomonas oryzae pv. oryzae (strain PXO99A): mtnA, Methylthioribose-1-phosphate isomerase (B2SIW1; by sequence model)
- Xenopus laevis (African clawed frog): mri1, Methylthioribose-1-phosphate isomerase (Q4FZP2; by sequence model)
- Xenopus tropicalis (Western clawed frog) (Silurana tropicalis): mri1, Methylthioribose-1-phosphate isomerase (Q0VFN1; by sequence model)
- Xylella fastidiosa (strain 9a5c): mtnA, Methylthioribose-1-phosphate isomerase (Q9PAG5; by sequence model)
- Xylella fastidiosa (strain M12): mtnA, Methylthioribose-1-phosphate isomerase (B0U5G3; by sequence model)
- Xylella fastidiosa (strain M23): mtnA, Methylthioribose-1-phosphate isomerase (B2I9S0; by sequence model)
- Xylella fastidiosa (strain Temecula1 / ATCC 700964): mtnA, Methylthioribose-1-phosphate isomerase (Q87A92; by sequence model)
- Yarrowia lipolytica (strain CLIB 122 / E 150) (Yeast) (Candida lipolytica): MRI1, Methylthioribose-1-phosphate isomerase (Q6CGS4; by sequence model)
- Yersinia enterocolitica serotype O:8 / biotype 1B (strain NCTC 13174 / 8081): mtnA, Methylthioribose-1-phosphate isomerase (A1JP09; by sequence model)
- Yersinia pestis (strain Pestoides F): mtnA, Methylthioribose-1-phosphate isomerase (A4TPM9; by sequence model)
- Yersinia pestis bv. Antiqua (strain Angola): mtnA, Methylthioribose-1-phosphate isomerase (A9R2Z5; by sequence model)
- Yersinia pseudotuberculosis serotype I (strain IP32953): mtnA, Methylthioribose-1-phosphate isomerase (Q66E16; by sequence model)
- Yersinia pseudotuberculosis serotype IB (strain PB1/+): mtnA, Methylthioribose-1-phosphate isomerase (B2K633; by sequence model)
- Yersinia pseudotuberculosis serotype O:1b (strain IP 31758): mtnA, Methylthioribose-1-phosphate isomerase (A7FLL1; by sequence model)
- Yersinia pseudotuberculosis serotype O:3 (strain YPIII): mtnA, Methylthioribose-1-phosphate isomerase (B1JIK3; by sequence model)
- Zea mays (Maize): IDI2, Methylthioribose-1-phosphate isomerase (B6TZD1; by sequence model)
- Zygosaccharomyces rouxii (Yeast) (Saccharomyces rouxii): MRI1, Methylthioribose-1-phosphate isomerase (C5DU12; by sequence model)

Literature: PMID:6725268, PMID:6853500, PMID:2838472, PMID:38441472
